Possible Homo sapiens genes, matched automatically to the figure's text: CD4, C5AR2, SLAMF7, C2, C7, C6, C9
Possible Mus musculus genes, matched automatically to the figure's text: Cd4, C5ar2, Slamf7, Leg1, C2, C3, fd, C7, C6, C9

Caption: The hypothesis of pathophysiology in IgG4-RD. Naïve/memory B cells and/or dendritic cells would present antigen from possible triggers to CD4 positive T cells. The cycle of collaboration would be established between autoreactive T cells and B cells. The activated CD4 positive Th2 and regulatory T cells would produce inflammatory cytokines, resulting in activation of fibroblasts and inflammatory macrophages. Complement system, at least classical pathway, is possibly related to the differentiation to Treg from CD4 positive T cells through C5aR2. Treg may be associated with the production of sIL-2R. C, complement; CD4, cluster of differentiation 4; C5aR2; C5a receptor 2; CTL, cytotoxic T lymphocyte; Ig, immunoglobulin; IL, interleukin; IFN-γ, interferon-γ; Th2, T-helper 2; TGF-b, transforming growth factor-b; Treg, regulatory T cell; SLAMF7, signaling lymphocytic activation molecule F7; sIL-2R, soluble interleukin-2 receptor.
Paper: Clinical Characteristics of Patients With IgG4-Related Disease Complicated by Hypocomplementemia. Yuya Fujita, et al. Front Immunol. 2022;13:828122. PMC8920547, F4
Pathway figure: Clinical Characteristics of Patients With IgG4-Related Disease Complicated by Hypocomplementemia
